Pathway figure: Phenolic acid synthesis pathway of Cyclocarya paliurus leaves
Paper: Combined Analysis of the Metabolome and Transcriptome Identified Candidate Genes Involved in Phenolic Acid Biosynthesis in the Leaves of Cyclocarya paliurus. Weida Lin, et al. Int J Mol Sci. 2020 Feb;21(4):1337. PMC7073005, Figure 1

Caption: The phenolic acid synthesis pathway of Cyclocarya paliurus leaves. The red squares indicate detected metabolites and the dashed lines indicate a series of enzymatic reactions. PAL, phenylalanine ammonia-lyase; C4H, trans-cinnamate 4-monooxygenase; F5H, ferulate-5-hydroxylase; COMT, caffeic acid 3-O-methyltransferase; CAD, cinnamyl-alcohol dehydrogenase; UGT72E, coniferyl-alcohol glucosyltransferase; HCT, shikimate O-hydroxycinnamoyltransferase; EC: 2.1.1.104, caffeoyl-CoA O-methyltransferase; 4CL, 4-coumarate--CoA ligase; CCR, cinnamoyl-CoA reductase.
